Selenocysteinyl-tRNA(Sec) biosynthesis in Aliivibrio fischeri (strain MJ11) (Vibrio fischeri)

Class: Aminoacyl-tRNA biosynthesis

Sub-pathway: L-seryl-tRNA(Sec) from L-serine and tRNA(Sec)
Step 1 of 1: Serine--tRNA ligase, gene serS (VFMJ11_0946), UniProt B5FCK7, EC 6.1.1.11
  tRNA(Ser) + L-serine + ATP = L-seryl-tRNA(Ser) + AMP + diphosphate + H(+) [RHEA:12292]
  tRNA(Sec) + L-serine + ATP = L-seryl-tRNA(Sec) + AMP + diphosphate + H(+) [RHEA:42580]
  Location: Cytoplasm
  Function: Catalyzes the attachment of serine to tRNA(Ser). Is also able to aminoacylate tRNA(Sec) with serine, to form the misacylated tRNA L-seryl-tRNA(Sec), which will be further converted into selenocysteinyl-tRNA(Sec).
  Evidence for the pathway: by sequence model
